Mei1 (MGI:MGI:3028590)
GO-CAM causal activity model. Organism: Mus musculus.

Annotated activities:
- Mei1 acts causally upstream of or within spermatid development (occurs in spermatocyte) [mutant phenotype: PMID 17696610]
- Mei1 acts causally upstream of or within oogenesis [genetic interaction: PMID 15928951]
- Mei1 acts causally upstream of or within meiotic telomere clustering [mutant phenotype: PMID 17010969]
- Mei1 acts causally upstream of or within gamete generation [mutant phenotype: PMID 10700192]
- Mei1 acts causally upstream of or within male meiosis I (occurs in spermatocyte) [mutant phenotype: PMID 17696610]
- Mei1 acts causally upstream of or within spermatogenesis [mutant phenotype: PMID 15928951]
- Mei1 acts causally upstream of or within meiotic spindle organization (occurs in oocyte) [mutant phenotype: PMID 30388401]
- Mei1 acts causally upstream of or within leptotene [mutant phenotype: PMID 17010969]
- Mei1 acts causally upstream of or within polar body extrusion after meiotic divisions (occurs in oocyte) [mutant phenotype: PMID 30388401]
- Mei1 acts causally upstream of or within meiotic cell cycle [mutant phenotype: PMID 10700192]